EC 2.7.7.49: RNA-directed DNA polymerase (BRENDA) (part 10 of 10)
Reaction: a 2'-deoxyribonucleoside 5'-triphosphate + DNAn = diphosphate + DNAn+1

Protein in HTLV-III: studied in [Chandra 1986]
Substrates and products in HTLV-III: deoxynucleoside triphosphate + DNAn -> diphosphate + DNAn+1 (the enzyme transcribs (rA)n*(dT)12, (rAm)n*(dT)12, (rC)n*(dG)12 and (rCm)n*(dG)12. The enzyme catalyzes transcription of the 70S RNA from SSAV. (RC)n*(dG)12-dependent activity is several fold higher than that catalyzed by (rA)n*(dT)12 and is strictly Mg2+-dependent) [Chandra 1986]
Metals and ions in HTLV-III: Mg2+ (except for the transcription of 2'-O-methylated templates, (rAm)n and (rCm)n, all other template-primers requires Mg2+ for optimal activity) [Chandra 1986]
Molecular weight in HTLV-III: 95000-98000 Da (gel filtration) [Chandra 1986]
pI in HTLV-III: 5.75 (the enzyme is heterogenous with two isoelectric points, 5.75 and 6.25) [Chandra 1986]; 6.25 (the enzyme is heterogenous with two isoelectric points, 5.75 and 6.25) [Chandra 1986]

Protein in Streptococcus agalactiae NEM316: studied in [Bahrami 2008]
Substrates and products in Streptococcus agalactiae NEM316: 2'-deoxyadenosine 5'-triphosphate + DNAn -> diphosphate + DNAn+1 [Bahrami 2008]; 2'-deoxycytidine 5'-triphosphate + DNAn -> diphosphate + DNAn+1 [Bahrami 2008]; 2'-deoxyguanosine 5'-triphosphate + DNAn -> diphosphate + DNAn+1 [Bahrami 2008]; 2'-deoxythymidine 5'-triphosphate + DNAn -> diphosphate + DNAn+1 [Bahrami 2008]; no saturation is observed for extension on DNA templates [Bahrami 2008]

Protein in Rattus norvegicus: studied in [Bettendorf 2008]
Substrates and products in Rattus norvegicus: deoxynucleoside triphosphate + DNAn -> diphosphate + DNAn+1 [Bettendorf 2008]
Source tissue in Rattus norvegicus: telomerase is upregulated in some preneoplastic lesions and overexpressed in the majority of malignant tumors, but absent in most nonneoplastic somatic tissues [Bettendorf 2008]; sarcoma cell [Bettendorf 2008]
Names used in Rattus norvegicus: telomerase [Bettendorf 2008]; TERT (catalytic subunit of telomerase) [Bettendorf 2008]

Protein in bovine immunodeficiency virus: studied in [Avidan 2008, Oz-Gleenberg 2012]
Natural substrates and products in bovine immunodeficiency virus: deoxynucleoside triphosphate + DNAn -> diphosphate + DNAn+1 [Oz-Gleenberg 2012]
Substrates and products in bovine immunodeficiency virus: deoxynucleoside triphosphate + DNAn -> diphosphate + DNAn+1 [Avidan 2008]; reverse transcriptases perform template switches when there is a very short (two-nucleotide) complementarity between the 3' ends of the primer (donor) strand and the DNA or RNA template acceptor strands. Combined two-step clamp/DNA polymerase activity, where the initial clamp is followed by DNA synthesis, overview [Oz-Gleenberg 2012]
Function in bovine immunodeficiency virus: the BIV reverse transcriptase is not stringent in the reaction parameters for clamp activity, such as the minimal complementarity length between the primer and functional template termini that sustains stable clamps, the effects of gaps between the two template strands on the clamp activity of the tested RTs, the effects of template end phosphorylations on the RT-associated clamp activities, and clamp activity with a long hairpin double-stranded primer comprising both the primer and the complementary non-functional template strands, overview. BIV is active with a single-nucleotide clamp substrate although its activity is substantially lower relative to the two-nucleotide clamp. The enzyme from BIV is able to stabilize even a single-nucleotide complementarity between the duplexed P/T2 [Oz-Gleenberg 2012]
Names used in bovine immunodeficiency virus: reverse transcriptase [Avidan 2008, Oz-Gleenberg 2012]

Protein in Xenopus laevis: studied in [Verma 1977, Brown 1974]
Substrates and products in Xenopus laevis: deoxynucleoside triphosphate + DNAn -> diphosphate + DNAn+1 [Verma 1977, Brown 1974]
Source tissue in Xenopus laevis: oocyte [Verma 1977]; ovary [Brown 1974]
Storage in Xenopus laevis: -20°C, 50% glycerol, 0.2 mg/ml bovine serum albumin, no appreciable loss of activity after several months [Brown 1974]

Protein in Gibbon ape leukemia virus: studied in [Verma 1981]
Natural substrates and products in Gibbon ape leukemia virus: deoxynucleoside triphosphate + DNAn -> diphosphate + DNAn+1 (enzyme plays a central role during the life cycle of a retrovirus. Temperature-sensitive mutants with a lesion in the reverse transcriptase are unable to establish infections) [Verma 1981]
Substrates and products in Gibbon ape leukemia virus: deoxynucleoside triphosphate + DNAn -> diphosphate + DNAn+1 (the enzyme exhibits both synthetic and degradative activity, DNA polymerase and RNAse H) [Verma 1981]
Molecular weight in Gibbon ape leukemia virus: 68000 Da [Verma 1981]
Application in Gibbon ape leukemia virus: synthesis (reverse transcriptase is commonly used to synthesize DNA complementary to a variety of RNA templates, synthesis of cDNA. Reverse transcriptase can utilize single-stranded DNA or RNA-DNA hybrid as template to synthesize double-stranded DNA. The reverse transcriptase, unlike the bacterial DNA polymerase, lacks the 3'-5' and 5'-3' exonuclease and can thus be efficiently used for end labeling or gap filling) [Verma 1981]

Protein in Mason-Pfizer monkey virus / Squirrel monkey retrovirus: studied in [Verma 1981]
Natural substrates and products in Mason-Pfizer monkey virus / Squirrel monkey retrovirus: deoxynucleoside triphosphate + DNAn -> diphosphate + DNAn+1 (enzyme plays a central role during the life cycle of a retrovirus. Temperature-sensitive mutants with a lesion in the reverse transcriptase are unable to establish infections) [Verma 1981]
Substrates and products in Mason-Pfizer monkey virus / Squirrel monkey retrovirus: deoxynucleoside triphosphate + DNAn -> diphosphate + DNAn+1 (the enzyme exhibits both synthetic and degradative activity, DNA polymerase and RNAse H) [Verma 1981]
Molecular weight in Mason-Pfizer monkey virus / Squirrel monkey retrovirus: 80000-100000 Da [Verma 1981]
Application in Mason-Pfizer monkey virus / Squirrel monkey retrovirus: synthesis (reverse transcriptase is commonly used to synthesize DNA complementary to a variety of RNA templates, synthesis of cDNA. Reverse transcriptase can utilize single-stranded DNA or RNA-DNA hybrid as template to synthesize double-stranded DNA. The reverse transcriptase, unlike the bacterial DNA polymerase, lacks the 3'-5' and 5'-3' exonuclease and can thus be efficiently used for end labeling or gap filling) [Verma 1981]

Protein in Woolly monkey sarcoma virus: studied in [Verma 1981]
Natural substrates and products in Woolly monkey sarcoma virus: deoxynucleoside triphosphate + DNAn -> diphosphate + DNAn+1 (enzyme plays a central role during the life cycle of a retrovirus. Temperature-sensitive mutants with a lesion in the reverse transcriptase are unable to establish infections) [Verma 1981]
Substrates and products in Woolly monkey sarcoma virus: deoxynucleoside triphosphate + DNAn -> diphosphate + DNAn+1 (the enzyme exhibits both synthetic and degradative activity, DNA polymerase and RNAse H) [Verma 1981]
Molecular weight in Woolly monkey sarcoma virus: 70000 Da [Verma 1981]
Application in Woolly monkey sarcoma virus: synthesis (reverse transcriptase is commonly used to synthesize DNA complementary to a variety of RNA templates, synthesis of cDNA. Reverse transcriptase can utilize single-stranded DNA or RNA-DNA hybrid as template to synthesize double-stranded DNA. The reverse transcriptase, unlike the bacterial DNA polymerase, lacks the 3'-5' and 5'-3' exonuclease and can thus be efficiently used for end labeling or gap filling) [Verma 1981]

Protein in Lymphadenopathy associated virus: human T-lymphocytes infected with [Rey 1984]
Substrates and products in Lymphadenopathy associated virus: deoxynucleoside triphosphate + DNAn -> diphosphate + DNAn+1 [Rey 1984]
Metals and ions in Lymphadenopathy associated virus: Mg2+ (required) [Rey 1984]
Activators (+) in Lymphadenopathy associated virus: Nonionic detergent (a critical concentration of nonionic detergent, 0.05%-1%, is required for optimal activity) [Rey 1984]
pH optimum in Lymphadenopathy associated virus: 7.8-8.5 [Rey 1984]

Protein in Thermotoga maritima: studied in [Schoenbrunner 2006]
Variants in Thermotoga maritima: chimeric DNA polymerase, termed CS5 pol, constructed from T. Z05 pol and Tma pol and containing the 5'-3' nuclease domain from Thermus sp. Z05 DNA polymerase (residues 1-291) and the 3'-5' exonuclease and polymerase domains from Thermotoga maritima DNA polymerase (residues 292-893). This chimera retains thermostable DNA polymerase activity, as well as proofreading activity. Using the CS5 chimera, a series of mutant proteins is constructed in which the amino acid side chains are mutated to modulate the 3'-5'?exonuclease activity. A thermoactive and thermostable enzyme with reverse transcriptase and 3'-5'exonuclease activity is described [Schoenbrunner 2006]
Cloning in Thermotoga maritima: chimeric DNA polymerase, termed CS5 pol, constructed from T. Z05 pol and Tma pol and containing the 5'-3' nuclease domain from Thermus sp. Z05 DNA polymerase (residues 1-291) and the 3'-5' exonuclease and polymerase domains from Thermotoga maritima DNA polymerase (residues 292-893). This chimera retains thermostable DNA polymerase activity, as well as proofreading activity. Using the CS5 chimera, a series of mutant proteins is constructed in which the amino acid side chains are mutated to modulate the 3'-5' exonuclease activity. The chimeric DNA polymerases are overexpressed under the control of the lambda PL promoter are expressed in Escherichia coli [Schoenbrunner 2006]
Names used in Thermotoga maritima: CS5 pol (chimeric DNA polymerase, termed CS5 pol, constructed from T. Z05 pol and Tma pol) [Schoenbrunner 2006]; T. Z05 pol [Schoenbrunner 2006]

Protein in Thermus sp.: studied in [Schoenbrunner 2006]
Variants in Thermus sp.: chimeric DNA polymerase, termed CS5 pol, constructed from T. Z05 pol and Tma pol and containing the 5'-3' nuclease domain from Thermussp. Z05 DNA polymerase (residues 1-291) and the 3'-5' exonuclease and polymerase domains from Thermotoga maritima DNA polymerase (residues 292-893). This chimera retains thermostable DNA polymerase activity, as well as proofreading activity. Using the CS5 chimera, a series of mutant proteins is constructed in which the amino acid side chains are mutated to modulate the 3'-5' exonuclease activity. A thermoactive and thermostable enzyme with reverse transcriptase and 3'-5'?exonuclease activity is described [Schoenbrunner 2006]
Cloning in Thermus sp.: chimeric DNA polymerase, termed CS5 pol, constructed from T. Z05 pol and Tma pol and containing the 5'-3' nuclease domain from Thermus sp. Z05 DNA polymerase (residues 1-291) and the 3'-5' exonuclease and polymerase domains from Thermotoga maritima DNA polymerase (residues 292-893). This chimera retains thermostable DNA polymerase activity, as well as proofreading activity. Using the CS5 chimera, a series of mutant proteins is constructed in which the amino acid side chains are mutated to modulate the 3'-5' exonuclease activity. The chimeric DNA polymerases are overexpressed under the control of the lambda PL promoter are expressed in Escherichia coli [Schoenbrunner 2006]
Names used in Thermus sp.: CS5 pol (chimeric DNA polymerase, termed CS5 pol, constructed from T. Z05 pol and Tma pol) [Schoenbrunner 2006]; T. Z05 pol [Schoenbrunner 2006]

Protein in Canis lupus familiaris: TERT (Q6A548) [Angelopoulou 2008]
Substrates and products in Canis lupus familiaris: deoxynucleoside triphosphate + DNAn -> diphosphate + DNAn+1 [Angelopoulou 2008]
Source tissue in Canis lupus familiaris: mammary gland tumor cell [Angelopoulou 2008]
Names used in Canis lupus familiaris: telomerase reverse transcriptase [Angelopoulou 2008]; TERT (catalytic subunit of telomerase) [Angelopoulou 2008]

Protein in Chicken syncytial virus / Duck infectious anemia virus / Spleen necrosis virus: studied in [Verma 1977]
Natural substrates and products in Chicken syncytial virus / Duck infectious anemia virus / Spleen necrosis virus: deoxynucleoside triphosphate + DNAn -> diphosphate + DNAn+1 (the enzyme appears to be required very early after infection to synthesize proviral DNA) [Verma 1977]
Substrates and products in Chicken syncytial virus / Duck infectious anemia virus / Spleen necrosis virus: deoxynucleoside triphosphate + DNAn -> diphosphate + DNAn+1 [Verma 1977]
Localisation in Chicken syncytial virus / Duck infectious anemia virus / Spleen necrosis virus: viral nucleocapsid [Verma 1977]

Protein in mouse mammary tumor virus BR6: BR6 milk-transmitted strain [Taube 1998]
Substrates and products in mouse mammary tumor virus BR6: deoxynucleoside triphosphate + DNAn -> diphosphate + DNAn+1 [Taube 1998]; dGTP + DNAn -> diphosphate + DNAn+1 [Taube 1998]; dTTP + poly(rA)/(dT)18 -> ? [Taube 1998]

Protein in [Bacillus] caldolyticus EA1: EA1 [Shandilya 2004]; A2TD24 [Ng 2007]
Substrates and products in [Bacillus] caldolyticus EA1: deoxynucleoside triphosphate + DNAn -> diphosphate + DNAn+1 (DNA polymerase shows significant reverse-transcriptase activity in presence of Mg2+) [Shandilya 2004]; deoxynucleoside triphosphate + DNAn -> diphosphate + DNAn+1 (poly(rC)*p(dG)(12-18)) [Ng 2007]

Protein in [Caldibacillus] cellulovorans: CompA.2 [Shandilya 2004]
Substrates and products in [Caldibacillus] cellulovorans: deoxynucleoside triphosphate + DNAn -> diphosphate + DNAn+1 (DNA polymerase shows significant reverse-transcriptase activity in presence of Mg2+) [Shandilya 2004]
Metals and ions in [Caldibacillus] cellulovorans: Mg2+ (DNA polymerase shows significant reverse-transcriptase activity in presence of Mg2+) [Shandilya 2004]
Names used in [Caldibacillus] cellulovorans: DNA polymerase with reverse-transcriptase activity [Shandilya 2004]

Protein in Oryzias latipes: Japanese medaka [Au 2008]
Substrates and products in Oryzias latipes: deoxynucleoside triphosphate + DNAn -> diphosphate + DNAn+1 [Au 2008]
Names used in Oryzias latipes: telomerase reverse transcriptase [Au 2008]; TERT [Au 2008]

Protein in Candida albicans: studied in [Ahmadou Ahidjo 2008]
Substrates and products in Candida albicans: deoxynucleoside triphosphate + DNAn -> diphosphate + DNAn+1 [Ahmadou Ahidjo 2008]
Inhibitors (-) in Candida albicans: not inhibited by didanosine, lamivudine, stavudine, and zidovudine [Ahmadou Ahidjo 2008]
Names used in Candida albicans: reverse transcriptase [Ahmadou Ahidjo 2008]

Protein in Thermotoga petrophila K4: studied in [Sano 2012]
Natural substrates and products in Thermotoga petrophila K4: deoxynucleoside triphosphate + DNAn -> diphosphate + DNAn+1 [Sano 2012]; DNA-dependent DNA polymerase commonly accepts DNA and dNTP and excludes RNA and rNTP, but some enzyme mutants also show RNA-dependent DNA polymerase activity as reverse transcriptases, overview. Reverse transcriptase is the enzyme that catalyzes DNA polymerization using RNA as a template, i.e. RNA-dependent DNA polymerase, see for EC 2.7.7.49 [Sano 2012]
Substrates and products in Thermotoga petrophila K4: deoxynucleoside triphosphate + DNAn -> diphosphate + DNAn+1 (RNA-dependent DNA polymerase activity by enzyme mutants T326A, L329A, Q384A, F388A, M408A, Y438A, L329A/Q384A, L329A/Y438A, and Q384A/Y438A, not by the wild-type enzyme) [Sano 2012]

Protein in Human immunodeficiency virus 1 BG05: pol (Q8Q2U5) (subtype C) [Xu 2010]
Natural substrates and products in Human immunodeficiency virus 1 BG05: deoxynucleoside triphosphate + DNAn -> diphosphate + DNAn+1 [Xu 2010]
Substrates and products in Human immunodeficiency virus 1 BG05: dTTP + DNAn -> diphosphate + DNAn+1 [Xu 2010]; recombinant subtype B and C HIV-1 reverse transcriptases show similar enzyme activities and efficiency of tRNA-primed (-) ssDNA synthesis, processivity, fidelity and RNase H activity, as well as susceptibilities to drugs, overview. The enzyme also exhibits RNase H activity, EC 3.1.13.2 [Xu 2010]

Protein in Human immunodeficiency virus 1 M01: pol (Q8Q2V9) (subtype C) [Xu 2010]
Natural substrates and products in Human immunodeficiency virus 1 M01: deoxynucleoside triphosphate + DNAn -> diphosphate + DNAn+1 [Xu 2010]
Substrates and products in Human immunodeficiency virus 1 M01: dTTP + DNAn -> diphosphate + DNAn+1 [Xu 2010]; recombinant subtype B and C HIV-1 reverse transcriptases show similar enzyme activities and efficiency of tRNA-primed (-) ssDNA synthesis, processivity, fidelity and RNase H activity, as well as susceptibilities to drugs, overview.. The enzyme also exhibits RNase H activity, EC 3.1.13.2 [Xu 2010]

Protein in Simian immunodeficiency virus - mac: studied in [Coggins 2020]
Function in Simian immunodeficiency virus - mac: metabolism (loss of viral protein X may generate in vivo SIVmac239 reverse transcriptase variants that can counteract the limited availability of dNTP substrate in macrophages) [Coggins 2020]
Cloning in Simian immunodeficiency virus - mac: reverse transcriptase variants are cloned from animals infected with SIVmac239 lacking viral protein X [Coggins 2020]
Names used in Simian immunodeficiency virus - mac: reverse transcriptase [Coggins 2020]

Protein in Macaca mulatta: studied in [Verma 1977]
Substrates and products in Macaca mulatta: deoxynucleoside triphosphate + DNAn -> diphosphate + DNAn+1 [Verma 1977]
Source tissue in Macaca mulatta: placenta [Verma 1977]

Protein in Reticuloendotheliosis virus T: studied in [Verma 1977]
Natural substrates and products in Reticuloendotheliosis virus T: deoxynucleoside triphosphate + DNAn -> diphosphate + DNAn+1 (the enzyme appears to be required very early after infection to synthesize proviral DNA) [Verma 1977]
Substrates and products in Reticuloendotheliosis virus T: deoxynucleoside triphosphate + DNAn -> diphosphate + DNAn+1 [Verma 1977]

Protein in Harvey murine sarcoma virus: studied in [Temin 1974]
Substrates and products in Harvey murine sarcoma virus: deoxynucleoside triphosphate + DNAn -> diphosphate + DNAn+1 [Temin 1974]
Inhibitors (-) in Harvey murine sarcoma virus: 3-cyclic amine derivative of rifamycin SV (0.2 mg/ml, more than 90% inhibition) [Temin 1974]

Protein in Drosophila melanogaster: encoded by retrotransposon 1731 [Champion 1992]
Substrates and products in Drosophila melanogaster: deoxynucleoside triphosphate + DNAn -> diphosphate + DNAn+1 [Champion 1992]
Cloning in Drosophila melanogaster: diverse parts of the sequence coding for reverse-transcriptase are subcloned and expressed in Escherichia coli [Champion 1992]

Protein in Thermoclostridium stercorarium: studied in [Shandilya 2004]
Substrates and products in Thermoclostridium stercorarium: deoxynucleoside triphosphate + DNAn -> diphosphate + DNAn+1 (DNA polymerase shows significant reverse-transcriptase activity in presence of Mg2+) [Shandilya 2004]
Metals and ions in Thermoclostridium stercorarium: Mg2+ (DNA polymerase shows significant reverse-transcriptase activity in presence of Mg2+) [Shandilya 2004]

Protein in Streptomyces coelicolor: studied in [Bao 2004]
Substrates and products in Streptomyces coelicolor: deoxynucleoside triphosphate + DNAn -> diphosphate + DNAn+1 (DNA polymerase (PolA) and topoisomerase I (TopA) proteins exhibit highly efficient reverse transcriptase activity in addition to their predicted functions) [Bao 2004]
Names used in Streptomyces coelicolor: DNA polymerase (PolA) and topoisomerase I (TopA) proteins exhinit highly efficient reverse transcriptase activity in addition to their predicted functions [Bao 2004]

Protein in Bombyx mori: studied in [Kurzynska-Kokorniak 2007]
Substrates and products in Bombyx mori: deoxynucleoside triphosphate + DNAn -> diphosphate + DNAn+1 (R2-RT is capable of efficiently utilizing single-stranded DNA (ssDNA) as a template. The processivity of the enzyme on ssDNA templates is higher than its processivity on RNA templates. This finding suggests that R2-RT is also capable of synthesizing the second DNA strand during retrotransposition) [Kurzynska-Kokorniak 2007]
Names used in Bombyx mori: R2-RT [Kurzynska-Kokorniak 2007]

Protein in Schizosaccharomyces pombe: LTR retrotransposon of Schizosaccharomyces pombe, Tf1 [Kirshenboim 2007]
Metals and ions in Schizosaccharomyces pombe: Mg2+ (DNA polymerase activity shows preference to Mn2+ or Mg2+, depending on the substrate used) [Kirshenboim 2007]; Mn2+ (DNA polymerase activity shows preference to Mn2+ or Mg2+, depending on the substrate used) [Kirshenboim 2007]

Protein in Pseudomonas aeruginosa: studied in [Lenz 2008]
Application in Pseudomonas aeruginosa: analysis (the laser capture microdissection microscopycombined with multiplex quantitative real-time reverse transcriptase PCR, LCMM/qRTPCR, technique can be used to resolve and quantify GFP mRNA variability at high spatial resolution, the method is useful for quantification of any gene expressed by bacteria in their native environment, method development, overview) [Lenz 2008]
Names used in Pseudomonas aeruginosa: reverse transcriptase [Lenz 2008]

Protein in badnavirus / caulimovirus / cavemovirus / petuvirus / soymovirus / tungrovirus: studied in [Bousalem 2008]
Substrates and products in badnavirus / caulimovirus / cavemovirus / petuvirus / soymovirus / tungrovirus: deoxynucleoside triphosphate + DNAn -> diphosphate + DNAn+1 [Bousalem 2008]
Names used in badnavirus / caulimovirus / cavemovirus / petuvirus / soymovirus / tungrovirus: reverse transcriptase [Bousalem 2008]

Protein in Thermus thermophilus: studied in [Bell 2008]
Substrates and products in Thermus thermophilus: deoxynucleoside triphosphate + DNAn -> diphosphate + DNAn+1 [Bell 2008]
Names used in Thermus thermophilus: DNA polymerase [Bell 2008]

Protein in Avian myeloblastosis virus AMV: AMV [Bebenek 1993]
Substrates and products in Avian myeloblastosis virus AMV: deoxynucleoside triphosphate + DNAn -> diphosphate + DNAn+1 [Bebenek 1993]

Protein in Myxococcus xanthus / Stigmatella aurantiaca: studied in [Inouye 1993]
Substrates and products in Myxococcus xanthus / Stigmatella aurantiaca: deoxynucleoside triphosphate + DNAn -> diphosphate + DNAn+1 [Inouye 1993]

Protein in Hamster leukemia virus HaLV: HaLV [Verma 1977]
Natural substrates and products in Hamster leukemia virus HaLV: deoxynucleoside triphosphate + DNAn -> diphosphate + DNAn+1 [Verma 1977]

Protein in [Caldibacillus] cellulovorans CompA.2: CompA.2 [Shandilya 2004]
Substrates and products in [Caldibacillus] cellulovorans CompA.2: deoxynucleoside triphosphate + DNAn -> diphosphate + DNAn+1 (DNA polymerase shows significant reverse-transcriptase activity in presence of Mg2+) [Shandilya 2004]

Protein in Simian immunodeficiency virus mneCl8: studied in [Biesinger 2008]
Substrates and products in Simian immunodeficiency virus mneCl8: deoxynucleoside triphosphate + DNAn -> diphosphate + DNAn+1 [Biesinger 2008]

Protein in Macaque simian foamy virus: studied in [Schneider 2014]
Variants in Macaque simian foamy virus: introduction of N- and C-terminal deletions into simian foamy virus proteaase-reverse transcriptase. Both, the RNase H domain and the connection subdomain contribute substantially to polymerase integrity and stability as well as to polymerase activity and substrate binding. The 42 amino acids long region C-terminal of the protease domain is important for polymerase stability and activity. Protease activation via binding of PR-RT to viral RNA requires the presence of the full length virus proteaase-reverse transcriptase including the RNase H domain. Deletions either at the C- or N-terminus of protease-reverse transcriptase disturb the structural integrity of the proteins. Isolated reverse transcriptase domains RT(107-454) and PR-RT(1-454) exhibit very little polymerization and extension activity [Schneider 2014]

Substrates and products in Streptomyces coelicolor M145: deoxynucleoside triphosphate + DNAn -> diphosphate + DNAn+1 (DNA polymerase (PolA) and topoisomerase I (TopA) proteins exhibit highly efficient reverse transcriptase activity in addition to their predicted functions) [Bao 2004]

Protein in Thermus sp. Z05: studied in [Schoenbrunner 2006]

Protein in Simian immunodeficiency virus - mac 239: studied in [Coggins 2020]

References:
[Bebenek 1993] Bebenek, K.; Kunkel, T.A. The fidelity of retroviral reverse transcriptases (1993), Cold Spring Harbor Monogr. Ser., 23, 85-102.
[Inouye 1993] Inouye, S.; Inouye, M. Bacterial reverse transcriptase (1993), Cold Spring Harbor Monogr. Ser., 23, 391-410.
[Verma 1977] Verma, I.M. The reverse transcriptase (1977), Biochim. Biophys. Acta, 473, 1-38.
[Temin 1974] Temin, H.M.; Mizutani, S. RNA tumor virus DNA polymerases (1974), The Enzymes, 3rd Ed. (Boyer, P. D. , ed. ), 10, 211-235.
[Brown 1974] Brown, R.D.; Tocchini-Valentini, G.P. The preparation of RNA-directed DNA polymerase from ovaries of Xenopus laevis (1974), Methods Enzymol., 29E, 173-177.
[Taube 1998] Taube, R.; Loya, S.; Avidan, O.; Perach, M.; Hizi, A. Reverse transcriptase of mouse mammary tumour virus: expression in bacteria, purification and biochemical characterization (1998), Biochem. J., 329, 579-587.
[Champion 1992] Champion, S.; Maisonhaute, C.; Kim, M.H.; Best-Belpomme, M. Characterization of the reverse transcriptase of 1731, a Drosophila melanogaster retrotransposon (1992), Eur. J. Biochem., 209, 523-531.
[Verma 1981] Verma, I.M. Reverse transcriptase (1981), The Enzymes, 3rd Ed. (Boyer, P. D. , ed. ), 14, 87-103.
[Chandra 1986] Chandra, A.; Gerber, T.; Chandra, P. Biochemical heterogeneity of reverse transcriptase purified from the AIDS virus, HTLV-III (1986), FEBS Lett., 197, 84-88.
[Rey 1984] Rey, M.A.; Spire, B.; Dormont, D.; Barre-Sinoussi, F.; Montagnier, L.; Chermann, J.C. Characterization of the RNA dependent DNA polymerase of a new human T-lymphotropic retrovirus (lymphadenopathy associated virus) (1984), Biochem. Biophys. Res. Commun., 121, 126-133.
[Shandilya 2004] Shandilya, H.; Griffiths, K.; Flynn, E.K.; Astatke, M.; Shih, P.J.; Lee, J.E.; Gerard, G.F.; Gibbs, M.D.; Bergquist, P.L. Thermophilic bacterial DNA polymerases with reverse-transcriptase activity (2004), Extremophiles, 8, 243-251.
[Bao 2004] Bao, K.; Cohen, S.N. Reverse transcriptase activity innate to DNA polymerase I and DNA topoisomerase I proteins of Streptomyces telomere complex (2004), Proc. Natl. Acad. Sci. USA, 101, 14361-14366.
[Schoenbrunner 2006] Schoenbrunner, N.J.; Fiss, E.H.; Budker, O.; Stoffel, S.; Sigua, C.L.; Gelfand, D.H.; Myers, T.W. Chimeric thermostable DNA polymerases with reverse transcriptase and attenuated 3-5 exonuclease activity (2006), Biochemistry, 45, 12786-12795.
[Ng 2007] Ng, B.; Nayak, S.; Gibbs, M.D.; Lee, J.; Bergquist, P.L. Reverse transcriptases: intron-encoded proteins found in thermophilic bacteria (2007), Gene, 393, 137-144.
[Kurzynska-Kokorniak 2007] Kurzynska-Kokorniak, A.; Jamburuthugoda, V.K.; Bibillo, A.; Eickbush, T.H. DNA-directed DNA polymerase and strand displacement activity of the reverse transcriptase encoded by the R2 retrotransposon (2007), J. Mol. Biol., 23, 322-333.
[Kirshenboim 2007] Kirshenboim, N.; Hayouka, Z.; Friedler, A.; Hizi, A. Expression and characterization of a novel reverse transcriptase of the LTR retrotransposon Tf1 (2007), Virology, 366, 263-276.
[Lenz 2008] Lenz, A.P.; Williamson, K.S.; Pitts, B.; Stewart, P.S.; Franklin, M.J. Localized gene expression in Pseudomonas aeruginosa biofilms (2008), Appl. Environ. Microbiol., 74, 4463-4471.
[Bousalem 2008] Bousalem, M.; Douzery, E.J.; Seal, S.E. Taxonomy, molecular phylogeny and evolution of plant reverse transcribing viruses (family Caulimoviridae) inferred from full-length genome and reverse transcriptase sequences (2008), Arch. Virol., 153, 1085-1102.
[Bahrami 2008] Bahrami, F.; Jestin, J.L. Streptococcus agalactiae DNA polymerase I is an efficient reverse transcriptase (2008), Biochimie, 90, 1796-1799.
[Au 2008] Au, D.W.; Mok, H.O.; Elmore, L.W.; Holt, S.E. Japanese medaka: A new vertebrate model for studying telomere and telomerase biology (2008), Comp. Biochem. Physiol. C, 149, 161-167.
[Bell 2008] Bell, D.; Luna, M.A.; Weber, R.S.; Kaye, F.J.; El-Naggar, A.K. CRTC1/MAML2 fusion transcript in Warthins tumor and mucoepidermoid carcinoma: evidence for a common genetic association (2008), Genes Chromosomes Cancer, 47, 309-314.
[Ahmadou Ahidjo 2008] Ahmadou Ahidjo, B.; Veale, R.; Duse, A.G.; Becker, P.; Marais, E. The nucleoside reverse transcriptase inhibitors didanosine, lamivudine, stavudine and zidovudine show little effect on the virulence of Candida albicans in vitro (2008), Int. J. Antimicrob. Agents, 32, 186-191.
[Bettendorf 2008] Bettendorf, O.; Schmidt, H.; Eltze, E.; Rody, A.; Herchenroeder, F.; Jackisch, C.; Boecker, W.; Pfleiderer, B. Quantitative measurement of telomerase activity and localization of its catalytic subunit (hTERT) in chronic inflammation of capsule formation around various model implants and in sarcomas in a rat model (2008), J. Biomed. Mater. Res. A, 85, 646-650.
[Angelopoulou 2008] Angelopoulou, K.; Zavlaris, M.; Papaioannou, N.; Vlemmas, I. Canis familiaris telomerase reverse transcriptase undergoes alternative splicing (2008), Mamm. Genome, 19, 647-653.
[Biesinger 2008] Biesinger, T.; Yu Kimata, M.T.; Kimata, J.T. Changes in simian immunodeficiency virus reverse transcriptase alleles that appear during infection of macaques enhance infectivity and replication in CD4+ T cells (2008), Virology, 370, 184-193.
[Avidan 2008] Avidan, O.; Hizi, A. Expression and characterization of the integrase of bovine immunodeficiency virus (2008), Virology, 371, 309-321.
[Oz-Gleenberg 2012] Oz-Gleenberg, I.; Herzig, E.; Voronin, N.; Hizi, A. Substrate variations that affect the nucleic acid clamp activity of reverse transcriptases (2012), FEBS J., 279, 1894-1903.
[Sano 2012] Sano, S.; Yamada, Y.; Shinkawa, T.; Kato, S.; Okada, T.; Higashibata, H.; Fujiwara, S. Mutations to create thermostable reverse transcriptase with bacterial family A DNA polymerase from Thermotoga petrophila K4 (2012), J. Biosci. Bioeng., 113, 315-321.
[Xu 2010] Xu, H.T.; Quan, Y.; Asahchop, E.; Oliveira, M.; Moisi, D.; Wainberg, M.A. Comparative biochemical analysis of recombinant reverse transcriptase enzymes of HIV-1 subtype B and subtype C (2010), Retrovirology, 7, 80.
[Schneider 2014] Schneider, A.; Peter, D.; Schmitt, J.; Leo, B.; Richter, F.; Roesch, P.; Woehrl, B.M.; Hartl, M.J. Structural requirements for enzymatic activities of foamy virus protease-reverse transcriptase (2014), Proteins, 82, 375-385.
[Coggins 2020] Coggins, S.A.; Kim, D.H.; Schinazi, R.F.; Desrosiers, R.C.; Kim, B. Enhanced enzyme kinetics of reverse transcriptase variants cloned from animals infected with SIVmac239 lacking Viral Protein X (2020), J. Biol. Chem., 295, 16975-16986 .